# AuroraA-chTOG-Tacc1 complex

Organism: Homo sapiens
Source: CORUM
Cell line: breast cancer cells
Purification: two hybrid; coimmunoprecipitation; pull down
Reference: PMID 14603251

This complex could be involved in the regulation of mRNA translation, cell division in conjunction and microtubule organization.

Subunits (3):
- AURKA (aurora kinase A): Aurora kinase A
- CKAP5 (cytoskeleton associated protein 5): Cytoskeleton-associated protein 5
- TACC1 (transforming acidic coiled-coil containing protein 1): Transforming acidic coiled-coil-containing protein 1

Synonyms: AURKA-CKAP5-TACC1 complex
Functions: chromosome, centromeric region; regulation of translation; centrosome cycle; spindle assembly
Disease: This complex may be affected during mammary gland oncogenesis.
